Targeting TGFB signaling in cancer
Targeting TGF-β signaling in cancer. Lior H Katz, et al. Expert Opin Ther Targets. ;17(7):743-760. PMC3745214, F4

(A) antisense molecules prevent TGF-β synthesis (B – D) monoclonal antibodies, soluble receptors and anti-receptor monoclonal antibodies prevent ligand–receptor interaction (E,F) receptor kinase inhibitors and peptide aptamers prevent signal transduction.

Possible Homo sapiens genes, matched automatically to the figure's text: SMAD2, SMAD3, SMAD4, TF
